3-hydroxy-2,4-pentadione-5-phosphate (cpd26511) in ModelSEED biochemistry

formula C5H7O7P, charge -2, mass 212.0; SMILES CC(=O)C(=O)C(O)COP(=O)([O-])[O-]; InChIKey DTZHMTDUIGHESZ-UHFFFAOYSA-L

Synonyms: 3-hydroxy-1-phosphooxypentane-2,4-dione; 3-hydroxy-2,4-dioxopentyl phosphate; 3-hydroxy-2,4-pentanedione phosphate; 3-hydroxy-5-phosphooxypentane-2,4-dione; P-HPD

MetaCyc CPD0-2467; ChEBI 84359

Formed in:
- 3,4,4-trihydroxy-2-pentanone-5-phosphate => H2O + 3-hydroxy-2,4-pentadione-5-phosphate (rxn45804)
- Acetyl-CoA + Glycerone-phosphate <=> CoA + 3-hydroxy-2,4-pentadione-5-phosphate (rxn46396, EC 2.3.1.245)
- 4-hydroxy-2,3-pentanedione-5-phosphate <=> 3-hydroxy-2,4-pentadione-5-phosphate (rxn48389, EC 5.3.1.32)